Aebp1 (AE binding protein 1)
Mus musculus, PhosphoSitePlus regulatory sites

Protein type: Secreted; Secreted, signal peptide; Transcription factor
UniProt: Q640N1

Modified sites with a known effect (1):
- T1003 phosphorylation: VDPSRPMtPQQRRMQ | function: activity, induced | process: transcription, inhibited | PMID 15654748
